Lipoprotein biosynthesis (signal peptide cleavage) in Shewanella halifaxensis (strain HAW-EB4)

Class: Protein modification

Member: Lipoprotein signal peptidase, gene lspA (Shal_1132), UniProt B0TJB0, EC 3.4.23.36
  Release of signal peptides from bacterial membrane prolipoproteins. Hydrolyzes -Xaa-Yaa-Zaa-|-(S,diacylglyceryl)Cys-, in which Xaa is hydrophobic (preferably Leu), and Yaa (Ala or Ser) and Zaa (Gly or Ala) have small, neutral side chains.
  Location: Cell inner membrane; Multi-pass membrane protein
  Function: This protein specifically catalyzes the removal of signal peptides from prolipoproteins.
  Evidence for the pathway: by sequence model
